Organism: Ureaplasma urealyticum serovar 10 (strain ATCC 33699 / Western)

Sub-pathway: D-glyceraldehyde 3-phosphate and acetaldehyde from 2-deoxy-alpha-D-ribose 1-phosphate
Step 2 of 2: Deoxyribose-phosphate aldolase, gene deoC (UUR10_0689), UniProt B5ZCA0, EC 4.1.2.4
  2-deoxy-D-ribose 5-phosphate = D-glyceraldehyde 3-phosphate + acetaldehyde [RHEA:12821]
  Location: Cytoplasm
  Function: Catalyzes a reversible aldol reaction between acetaldehyde and D-glyceraldehyde 3-phosphate to generate 2-deoxy-D-ribose 5-phosphate.
  Evidence for the pathway: by sequence model

Pathway: 2-deoxy-D-ribose 1-phosphate degradation (carbohydrate degradation) in Ureaplasma urealyticum serovar 10 (strain ATCC 33699 / Western).
